glucuronosyl-N-acetylgalactosaminyl-proteoglycan 4-beta-N-acetylgalactosaminyltransferase
EC 2.4.1.175
Class: Transferases > Glycosyltransferases > Hexosyltransferases
Systematic name: UDP-N-acetyl-alpha-D-galactosamine:[protein]-3-O-(beta-D-GlcA-(1->3)-beta-D-GalNAc-(1->4)-beta-D-GlcA-(1->3)-beta-D-Gal-(1->3)-beta-D-Gal-(1->4)-beta-D-Xyl)-L-serine 4-beta-N-acetylgalactosaminyltransferase (configuration-inverting)
Also called: N-acetylgalactosaminyltransferase II; UDP-N-acetyl-D-galactosamine:D-glucuronyl-N-acetyl-1,3-beta-D-galactosaminylproteoglycan beta-1,4-N-acetylgalactosaminyltransferase; chondroitin synthase; glucuronyl-N-acetylgalactosaminylproteoglycan beta-1,4-N-acetylgalactosaminyltransferase; uridine diphosphoacetylgalactosamine-chondroitin acetylgalactosaminyltransferase II; UDP-N-acetyl-D-galactosamine:beta-D-glucuronosyl-(1->3)-N-acetyl-beta-D-galactosaminyl-proteoglycan 4-beta-N-acetylgalactosaminyltransferase; UDP-N-acetyl-alpha-D-galactosamine:beta-D-glucuronosyl-(1->3)-N-acetyl-beta-D-galactosaminyl-proteoglycan 4-beta-N-acetylgalactosaminyltransferase

## Reaction
- (1) UDP-N-acetyl-alpha-D-galactosamine + [protein]-3-O-(beta-D-GlcA-(1->3)-beta-D-GalNAc-(1->4)-beta-D-GlcA-(1->3)-beta-D-Gal-(1->3)-beta-D-Gal-(1->4)-beta-D-Xyl)-L-serine = UDP + [protein]-3-O-(beta-D-GalNAc-(1->4)-beta-D-GlcA-(1->3)-beta-D-GalNAc-(1->4)-beta-D-GlcA-(1->3)-beta-D-Gal-(1->3)-beta-D-Gal-(1->4)-beta-D-Xyl)-L-serine
- (2) UDP-N-acetyl-alpha-D-galactosamine + [protein]-3-O-(beta-D-GlcA-(1->3)-[beta-D-GalNAc-(1->4)-beta-D-GlcA-(1->3)]n-beta-D-GalNAc-(1->4)-beta-D-GlcA-(1->3)-beta-D-Gal-(1->3)-beta-D-Gal-(1->4)-beta-D-Xyl)-L-serine = UDP + [protein]-3-O-([beta-D-GalNAc-(1->4)-beta-D-GlcA-(1->3)]n+1-beta-D-GalNAc-(1->4)-beta-D-GlcA-(1->3)-beta-D-Gal-(1->3)-beta-D-Gal-(1->4)-beta-D-Xyl)-L-serine

## Reactions in KEGG
- UDP-N-acetyl-D-galactosamine + G00180 <=> UDP + G00161 (R05934)
- UDP-N-acetyl-D-galactosamine + D-Glucuronyl-N-acetyl-1,3-beta-D-galactosaminylproteoglycan <=> UDP + N-Acetyl-beta-D-galactosaminyl-1,4-beta-D-glucuronyl-N-acetyl-1,3-beta-D-galactosaminylproteoglycan (R04603)
- UDP-N-acetyl-D-galactosamine + G00159 <=> UDP + G00160 (R05932)

## Substrates
- UDP-N-acetyl-alpha-D-galactosamine; [protein]-3-O-(beta-D-GlcA-(1->3)-beta-D-GalNAc-(1->4)-beta-D-GlcA-(1->3)-beta-D-Gal-(1->3)-beta-D-Gal-(1->4)-beta-D-Xyl)-L-serine; [protein]-3-O-(beta-D-GlcA-(1->3)-[beta-D-GalNAc-(1->4)-beta-D-GlcA-(1->3)]n-beta-D-GalNAc-(1->4)-beta-D-GlcA-(1->3)-beta-D-Gal-(1->3)-beta-D-Gal-(1->4)-beta-D-Xyl)-L-serine

## Products
- UDP; [protein]-3-O-(beta-D-GalNAc-(1->4)-beta-D-GlcA-(1->3)-beta-D-GalNAc-(1->4)-beta-D-GlcA-(1->3)-beta-D-Gal-(1->3)-beta-D-Gal-(1->4)-beta-D-Xyl)-L-serine; [protein]-3-O-([beta-D-GalNAc-(1->4)-beta-D-GlcA-(1->3)]n+1-beta-D-GalNAc-(1->4)-beta-D-GlcA-(1->3)-beta-D-Gal-(1->3)-beta-D-Gal-(1->4)-beta-D-Xyl)-L-serine

## Pathways
- Glycosaminoglycan biosynthesis - chondroitin sulfate / dermatan sulfate (map00532)
- Metabolic pathways (map01100)

## Comment
- Involved in the biosynthesis of chondroitin sulfate. The human form of this enzyme is a bifunctional glycosyltransferase, which also has the 3-beta-glucuronosyltransferase (EC 2.4.1.226, N-acetylgalactosaminyl-proteoglycan 3-beta-glucuronosyltransferase) activity required for the synthesis of the chondroitin sulfate disaccharide repeats. Similar chondroitin synthase 'co-polymerases' can be found in Pasteurella multocida and Escherichia coli.

## Orthologs
- chondroitin sulfate synthase (CHSY, K13499): human CHSY1, CHSY3
- chondroitin synthase (fcbD, K13500)
- chondroitin polymerizing factor (CHPF, K00747): human CHPF
- chondroitin sulfate N-acetylgalactosaminyltransferase 1/2 (CSGALNACT1_2, K00746): human CSGALNACT2, CSGALNACT1

## History
- EC 2.4.1.175 created 1989, modified 2002

## References
- Rohrmann K et al. Two N-acetylgalactosaminyltransferase are involved in the biosynthesis of chondroitin sulfate. Eur J Biochem 148:463-9 (1985) PMID:3922754
- Kitagawa H et al. Molecular cloning and expression of a human chondroitin synthase. J Biol Chem 276:38721-6 (2001) PMID:11514575
- DeAngelis PL and Padgett-McCue AJ. Identification and molecular cloning of a chondroitin synthase from Pasteurella multocida type F. J Biol Chem 275:24124-9 (2000) PMID:10818104
- Ninomiya T et al. Molecular cloning and characterization of chondroitin polymerase from Escherichia coli strain K4. J Biol Chem 277:21567-75 (2002) PMID:11943778
